Relations of Homo sapiens JAKMIP2-AS1 in Comparative Toxicogenomics Database, through Pathway Commons
This database curates links between chemicals and genes. Its gene-to-gene pairs are inferred by rule, often only because both genes are linked to the same chemical, so the cited papers may not show a direct effect.

JAKMIP2-AS1 has its expression controlled by NOG [PMID 27188386].
JAKMIP2-AS1 is affected by benzo[a]pyrene [PMID 30157460]; dorsomorphin [PMID 27188386]; entinostat [PMID 26272509, 27188386]; methylmercury chloride [PMID 28001369]; phenylmercury acetate [PMID 26272509, 27188386]; sodium arsenite [PMID 29301061, 32844245]; valproic acid [PMID 24383497, 24935251, 26272509, 27188386, 28001369].